SMD1 (SGD:S000003306)
GO-CAM causal activity model. Organism: Saccharomyces cerevisiae S288C.

Annotated activities:
- SMD1 has mRNA binding; input NAM8; input SMD3; input SNP1; input SNU56; input STO1; input YHC1 [PMID 10072386]
- SMD1 acts in mRNA splicing, via spliceosome [PMID 10072386]
Other statements:
- SMD1 (located in cytosol) [PMID 22932476]
- SMD1 (located in nucleus) [PMID 22932476]
- SMD1 (part of U1 snRNP) [PMID 9630245]
- SMD1 (part of U2-type prespliceosome) [PMID 16618970]
- SMD1 (part of U4/U6 x U5 tri-snRNP complex) [PMID 10377396]
- SMD1 (part of U5 snRNP) [PMID 11720284]
- SMD1 (part of commitment complex) [PMID 10072386]